SKIL (SKI-like oncogene)
Signalling relations curated in SPIKE. Organism: Homo sapiens.

Upstream: MYC inhibits (-) SKIL by transcription regulation. MYC putative target genes [Zeller 2006, PMID 17093053]
Upstream: RNF111 inhibits (-) SKIL by ubiquitination [Nagano 2007, PMID 17510063]
Interacts with: DHX30 (Y2H) [PMID 15231748]; SNX17 (Y2H) [PMID 15231748]; PTPRF (Y2H) [PMID 15231748]; CXXC5 (Y2H) [PMID 15231748]; TRIM62 (Y2H) [PMID 15231748]; GOLGB1 (Y2H) [PMID 15231748]; TPM2 (Y2H) [PMID 15231748]; PIAS4 (Y2H) [PMID 15231748]; PAPPA (Y2H) [PMID 15231748]; TRAK1 (Y2H) [PMID 15231748]; SRP72 (Y2H) [PMID 15231748]; RNF4 (Y2H) [PMID 15231748]; MORC4 (Y2H) [PMID 15231748]; PPL (IP) [PMID 15231748, 16713569]; LRP1 (Y2H) [PMID 15231748]; TDG (Y2H) [PMID 15231748]; CDC27 [PMID 11691834]; PSMC2 (Y2H) [PMID 15231748]; CHPF (Y2H) [PMID 15231748]; TDP2 (Y2H) [PMID 15231748]; SNRNP70 (Y2H) [PMID 15231748]; USP25 (Y2H) [PMID 15231748]; EIF4G2 (Y2H) [PMID 15231748]; SETDB1 (Y2H) [PMID 15231748]; FAF1 (Y2H) [PMID 15231748]
Interacts with: ZBTB3 (Y2H) [PMID 15231748]; ASCC3 (Y2H) [PMID 15231748]; PIAS1 (Y2H) [PMID 15231748]; NID2 (Y2H) [PMID 15231748]; GLUL (Y2H) [PMID 15231748]; PIAS3 (Y2H) [PMID 15231748]; ZBTB6 (Y2H) [PMID 15231748]; ING2 [PMID 18334480]; TSKU (Y2H) [PMID 15231748]; ZNF106 (Y2H) [PMID 15231748]; SMAD2 [PMID 11691834, 15231748]; SMAD3 [PMID 11691834, 15231748]; SMAD4 [PMID 10531062, 15231748]; SASH1 (Y2H) [PMID 15231748]; FBLN1 (IP) [PMID 15231748, 16713569]; ZMYM5 (Y2H) [PMID 15231748]; PSG3 (Y2H) [PMID 15231748]; PYCR2 (IP) [PMID 15231748, 16713569]; PLCD3 (Y2H) [PMID 15231748]; EEF1G (Y2H) [PMID 15231748]; COL4A2 (Y2H) [PMID 15231748]; XRCC6 (Y2H) [PMID 15231748]; CHD3 (Y2H) [PMID 15231748]; NID1 (Y2H) [PMID 15231748]; CDC16 [PMID 11691834]
Interacts with: HEY1 (Y2H) [PMID 15231748]; TTF2 (Y2H) [PMID 15231748]; SPARCL1 (Y2H) [PMID 15231748]; THSD7A (Y2H) [PMID 15231748]; TFPI2 (Y2H) [PMID 15231748]; NCOR1 (IP) [PMID 15231748, 16713569]; ZMYM2 (Y2H) [PMID 15231748]; RNF111 [PMID 17510063]; UBE2I (IP) [PMID 15231748, 16713569]; UIMC1 (Y2H) [PMID 15231748]; ZZEF1 (Y2H) [PMID 15231748]; MACF1 (Y2H) [PMID 15231748]; THAP5 (Y2H) [PMID 15231748]; HIPK1 (Y2H) [PMID 15231748]; CAMSAP1 (Y2H) [PMID 15231748]; IL36RN (Y2H) [PMID 15231748]; KRT81 (Y2H) [PMID 15231748]; HEYL (Y2H) [PMID 15231748]